A compound

## Properties
  Formula: C5H11N3O2
  Exact mass: 145.0851
  Mol weight: 145.16

## Reactions
  L-Arginine + 4-Aminobutanoate <=> L-Ornithine + this compound (R01989, EC 2.1.4.1)
  this compound + H2O <=> 4-Aminobutanoate + Urea (R01990, EC 3.5.3.7)
  4-Guanidinobutanal + NAD+ + H2O <=> this compound + NADH + H+ (R03177, EC 1.2.1.54)
  4-Guanidinobutanamide + H2O <=> this compound + Ammonia (R03180, EC 3.5.1.4)

## Pathways
  Arginine and proline metabolism (map00330)
  Metabolic pathways (map01100)

The compound described above: 4-Guanidinobutanoate
KEGG compound C01035
Also called: 4-Guanidinobutyric acid

## Cross-references
  PubChem: 4278
  PDB-CCD: ALG[PDBj]
  NIKKAJI: J196.182I
